Organism: Mus musculus
Assembly: Homotrimer

Components:
- Smad3 (SMAD family member 3, UniProt Q8BUN5), 3 copies

Evidence: biological system reconstruction evidence based on orthology evidence used in manual assertion (ECO:0005544)
References: PMID 16322555

Complex: SMAD3 homotrimer
Complex Portal accession: CPX-14

In the absence of Smad4, R-Smad phosphorylation results in homotrimerization, however, this complex does not appear to import into the nucleus and is assumed to be transcriptionally inactive.

Properties: The R-Smad homotrimer is stabilized by the interaction between phosphoserine residues of the C-terminal tail and positively charged residues in an adjacent subunit, as well as through extensive hydrogen bonds and van der Waals contacts at the conserved trimer interface.

Gene Ontology: homomeric SMAD protein complex (GO:0071142)